EC 3.4.22.15: cathepsin L (BRENDA) (part 17 of 22)

Source tissue (continued):
- liver; Homo sapiens, Rattus norvegicus, Gallus gallus, Oryctolagus cuniculus, Papio ursinus, Ovis aries, Patiria pectinifera [Reilly 1989, Crawford 1988, Towatari 1988, Kirschke 1988, Dufour 1987, Bando 1986, Mason 1986b, Mason 1985, Pagano 1984, Mason 1984, Berri 1998, Kooistra 1982, Kirschke 1982, Aranishi 1997, Kirschke 1977, Coetzer 1995, Estrada 1998, Pike 1992, Dennison 1992, Mason 1982, Ohshita 2006, Takahashi 2009, Ito 2009, Huryn 2009, Biswas 2009]
- liver; further papers [Klose 2010, Shah 2010, Diederich 2009, Lee 2012, Pietra 2014]
- liver (commercial preparation); Homo sapiens [Beavers 2008]
- liver (commercial production); Homo sapiens [Zhu 2008b]
- liver (only in hepatocytes); Rattus norvegicus [Katunuma 1985]
- lung; Rattus norvegicus [Bando 1986]
- lymph node (metastatic cervical lymph node); Homo sapiens [Xu 2009]
- lymphocyte; Rattus norvegicus [Bando 1986]
- lymphosarcoma cell (cathepsin L activtiy is enhanced after treatment with cyclophosphamide and the immunomodulator 1,3-beta-D-glucan-sulfoethyl(1,3)-beta-D-glucan); Mus musculus [Khalikova 2005]
- macrophage; Rattus norvegicus, Mus musculus [Bando 1986, Fiebiger 2002, Beers 2003]
- macrophage (the maturation of cathepsin L is impaired in bone marrow-derived macrophages infected with Mycobacterium avium or Mycobacterium tuberculosis); Mus musculus [Nepal 2006]
- mammary gland; Rattus norvegicus [Recklies 1985]
- mandible; Homo sapiens [Lankelma 2010]
- mantle; Cristaria plicata, Haliotis discus hannai [Hu 2014, Shen 2015]
- mast cell (cathepsin is expressed in mast cells, but is not required for the activation of dipeptidyl peptidase I); Mus musculus [Mallen-St Clair 2006]
- MCF-10A cell; Homo sapiens [Caserman 2006]
- MCF-7 cell; Homo sapiens [Goulet 2006, Caserman 2006, Abboud-Jarrous 2008]
- MDA-231 cell; Homo sapiens [Goulet 2006]
- MDA-MB-231 cell; Homo sapiens [Caserman 2006, Fortenberry 2010, Higgins 2010, Dana 2019, Parker 2015]
- MDA-MB-435 cell; Homo sapiens [Caserman 2006, Abboud-Jarrous 2008]
- MDA-MB-468 cell; Homo sapiens [Caserman 2006]
- MEF cell; Mus musculus [Pager 2006, Savalas 2011]
- melanoma cell; Homo sapiens [Jean 2008, Lankelma 2010]
- melanoma cell (cathepsin L activity was detected in the cell culture supernatant by lithium dodecyl sulfate gelatin zymography); Homo sapiens [Klose 2006]
- metacercaria; Fasciola gigantica, Clonorchis sinensis [Sansri 2013, Ma 2019]
- metacestode from a naturally infected pig in the central highlands of Peru; Taenia solium [Leon-Janampa 2019]
- midgut; Helicoverpa armigera [Yang 2017]
- midgut (highly abundant in the posterior midgut region); Triatoma brasiliensis [Waniek 2012]
- muscle; Rattus norvegicus, Hypophthalmichthys molitrix, Eriocheir sinensis, Patiria pectinifera [Bando 1986, Liu 2006b, Li 2010, Lee 2012]
- muscle (skeletal muscle myofibrillar enzyme); Oryctolagus cuniculus [Okitani 1980]
- muscle (white muscle); Oncorhynchus keta [Yamashita 1990]
- nasopharyngeal carcinoma cell; Homo sapiens [Xu 2009]
- nasopharynx; Homo sapiens [Xu 2009]
- natural killer cell; Homo sapiens [Konjar 2010]
- NCI-H1299 cell; Homo sapiens [Jean 2008]
- Neuro-2a cell (neuroblastoma cell); Mus musculus [Klein 2009]
- neuroblastoma cell; Homo sapiens [Lankelma 2010]
- neuroblastoma cell line (inhibition of cathepsin L by an inhibitor or siRNA reverses drug resistance and induces senescence in drug resistant neuroblastoma cells); Homo sapiens [Zheng 2004]
- neuron; Rattus norvegicus [Fei 2009]
- neuron (in primary hippocampal neuron, pharmacological inhibition of cathepsin L selectively elevates amyloid precursor protein Abeta42 levels but not Abeta40 or total Abeta); Mus musculus [Klein 2009]
- neutrophil; Rattus norvegicus [Bando 1986]
- NIH-3T3 cell; Mus musculus [Bulynko 2006, Yoshii 2009]
- NK-92 cell; Homo sapiens [Konjar 2010]
- oral squamous cell carcinoma cell; Homo sapiens [Lankelma 2010]
- osteoclast; Homo sapiens [Leto 2010]
- osteosarcoma cell; Homo sapiens [Lankelma 2010]
- ovary cell line; Cricetulus griseus [Luo 2019]
- pancreas; Homo sapiens [Wartmann 2010]
- PC-12 cell; Rattus norvegicus [Almaguel 2010]
- PC-3ML cell; Homo sapiens [Parker 2015]
- pituitary gland; Homo sapiens [Hook 2009]
- pituitary gland (colocalization of cathepsin L with beta-endorphin and alpha-melanocyte stimulating hormone in the intermediate pituitary and with adrenocorticotropic hormone in the anterior pituitary. Partial colocalization with lysosomal marker Lamp-1 adrenocorticotropic hormone); Mus musculus [Funkelstein 2008]
- placenta; Sus scrofa [Song 2010]
- preadipocyte; Homo sapiens [Yang 2007]
- prostate cancer cell; Homo sapiens [Kishore Kumar 2010]
- prostate gland cancer cell; Homo sapiens [Parker 2015, BRENDA reference 755110]
- RT-2 cell; Homo sapiens [Abboud-Jarrous 2008]
- SAOS-2 cell; Homo sapiens [Zheng 2009]
- semen; Cavia porcellus [McDonald 1988]
- Sertoli cell (cells originating from 15-day-old rats treated in utero with the anti-androgen flutamide do no longer protect adult germ cells against apoptosis. Untreated spermatocytes or spermatids exhibit increased active caspase-3 levels when co-cultured with Sertoli cells isolated from rat testes exposed in utero to the anti-androgen); Rattus norvegicus [Benbrahim-Tallaa 2008]
- SF-21 cell; Spodoptera frugiperda [Johnson 2005]
- SK-BR-3 cell; Homo sapiens [Goulet 2006]
- SK-N-SH cell; Homo sapiens [Zheng 2009]
- skeletal muscle; Agama stellio stellio, Sus scrofa, Mus musculus, Decapterus maruadsi [Al-Jassabi 2000, Fontanesi 2010, Yamazaki 2010, Zhong 2012]
- spleen; Oryctolagus cuniculus, Rattus norvegicus [Maciewicz 1988a, Bando 1986, Maciewicz 1985]
- squamous cell carcinoma cell (mandibular); Homo sapiens [Lankelma 2010]
- stomach; Eriocheir sinensis, Patiria pectinifera [Li 2010, Lee 2012]
- stratum corneum (cheek and forearm stratum corneum); Homo sapiens [Yamaguchi 2009]
- stratum granulosum (detectable by immunohistochemistry in malignant cells but not in normal skin cells); Homo sapiens [Bylaite 2006]
- stratum spinosum (detectable by immunohistochemistry in malignant cells but not in normal skin cells); Homo sapiens [Bylaite 2006]
- striatal neuron; Rattus norvegicus [Wang 2013]
- SW-620 cell; Homo sapiens [Tamhane 2016]
- synovia (from patients with osteoarthritis, rheumatoid arthritis, calcium phosphate crystal-induced synovitis); Homo sapiens [Maciewicz 1988b]
- T-98G cell; Homo sapiens [Ceru 2010]
- tachyzoite; Toxoplasma gondii [Parussini 2010]
- tachyzoite (primarily localized to its apical end, but does not co-localize with any apical organelles, including rhoptries, dense granules, or micronemes); Toxoplasma gondii [Huang 2009]
- TE-671 cell; Homo sapiens [Yoshii 2009]
- testis; Cynops pyrrhogaster, Rattus norvegicus [Fujimoto 2002, Visone 2009]
- testis (adult testes exposed in utero to anti-androgens display decreased levels of several genes mainly expressed in adult Sertoli cells such as anti-Mullerian hormone receptor type II, Cox-1, cyclin D2, cathepsin L, and GSTalpha); Rattus norvegicus [Benbrahim-Tallaa 2008]
- thymic cortex; Homo sapiens [Sevenich 2010]
- U-87MG cell; Homo sapiens [Hill 2009, Leto 2010]
- umbilical vein endothelial cell (HUVEC); Homo sapiens [Parker 2015]
- uterus; Sus scrofa, Clonorchis sinensis [Song 2010, Li 2012]
- Vero cell; Mus musculus, Chlorocebus aethiops, Homo sapiens [Pager 2006, Diederich 2008, Martinez 2010]
- WM-793 cell; Homo sapiens [Higgins 2010]
- XC cell; Rattus norvegicus [Yoshii 2009]
- YT cell (YT 5 cell); Mus musculus [Konjar 2010]

Post-translational modification:
- glycoprotein; Fasciola gigantica [Sansri 2013]
- glycoprotein (above 25% carbohydrate content); Spodoptera frugiperda [Johnson 2005]
- glycoprotein (sequence contains a potential N-glycosylation site at the Asn223 residue); Ictalurus punctatus [Yeh 2009]
- glycoprotein (the enzyme contains a potential N-glycosylation site); Haliotis discus hannai [Shen 2015]
- phosphoprotein (investigation of the phosphorylation status of the secreted and lysosomal cathepsin L forms by treatment with alkaline phosphatase (ALP). The 32-kDa form of cathepsin L is phosphorylated, while the 34-kDa form is already dephosphorylated. The 32-kDa form might migrate to the anode faster than the dephosphorylated 34-kDa form because of the retention of the negative charge by the phosphate moiety. Acid phosphatase might remove the phosphorus group from the 32-kDa form as soon as it enters the lysosomes, thereby converting it to the 34-kDa form. The phosphorylated status of 32-kDa cathepsin L suggests that the secreted form has never enters lysosomes); Homo sapiens [BRENDA reference 755110]
- proteolytic modification (activation of enzyme may require the cleavage of the propeptide); Theromyzon tessulatum [Lefebvre 2008]
- proteolytic modification (autoproteolytic maturation of 68000 Da precursor to 61000 Da mature enzyme in presence of dithiothreitol or trypsin); Clostridioides difficile [Janoir 2007]
- proteolytic modification (calculated molecular mass including prepro-domains is 38000 Da); Manduca sexta [Serbielle 2009]
- proteolytic modification (cathepsin L is a lysosomal enzyme that is synthesized as a preproform and processed into a 41-kDa proform in the Golgi apparatus. An acidic pH of 4.8 is sufficient to initiate the autoactivation of single-chain cathepsin L intermediates into the mature double-chain form, this process is inhibited by leupeptin); Homo sapiens [BRENDA reference 755110]
- proteolytic modification (during secretion the polypeptide is cleaved between amino acids 17 and 18); Mus musculus [Troen 1987]
- proteolytic modification (full-length zymogen consists of a deduced 221 amino acid mature protein, 125 amino acid proregion, and a 75 amino acid pre-region); Toxoplasma gondii [Huang 2009]
- proteolytic modification (pro-(cathepsin L), 37522 Da); Homo sapiens [Gal 1988]
- proteolytic modification (proteolytic activation occurs in two steps: cleavage of the 48 kDa proenzyme to a 34 kDa species and then to 32 kDa mature enzyme); Spodoptera frugiperda [Johnson 2005]
- proteolytic modification (the 38 kDa proenzyme is cleaved to an 30 kDa precursor and subsequently cleaved two 24 kDa two-chain mature enzyme); Mus musculus [Nepal 2006]
- proteolytic modification (the enzyme is initially synthesized on membrane-bound polysomes as a 37500 Da prepropeptide. The cotranslational cleavage of the 1500 Da signal peptide and the core glycosylation convert the precursor to the 39000 Da proform, which is subsequently processed to the mature form during biosynthesis); Rattus norvegicus [Nishimura 1988]
- proteolytic modification (the fully-latent enzyme can be unmasked by incubating epididymal sperm for 2 h at pH 3.5 and 37°C); Cavia porcellus [McDonald 1988]
- proteolytic modification (the maturation of the recombinant protease Cwp8430-803 is a sequential process beginning at the C-terminal end, followed by one or more cleavages at the N-terminal end. The processing sites of recombinant Cwp84 are likely to be residues S92 and K518); Clostridioides difficile [ChapetonMontes 2011]
- proteolytic modification (the precursor cathepsin of 43000 Da is processed via a 34000 Da intermediate to the 25000 Da mature form. The 43000 Da precursor is secreted and some is also membrane-bound); Homo sapiens [Reilly 1989]
- proteolytic modification (the pro-enzyme has a pro-region cleavage site for signal peptide cleavage); Haliotis discus hannai [Shen 2015]
- proteolytic modification (the proenzyme form of 38000 Da can be processed to a mature protein of 31000 Da); Schistosoma mansoni [Michel 1995]

References:
[Maciewicz 1988a] Maciewicz, R.A.; Etherington, D.J. A comparison of four cathepsins (B, L, N and S) with collagenolytic activity from rabbit spleen (1988), Biochem. J., 256, 433-440.
[Reilly 1989] Reilly, J.J.; Mason, R.W.; Chen, P.; Joseph, L.J.; Sukhatme, V.P.; Yee, R.; Chapman, H.A. Synthesis and processing of cathepsin L, an elastase, by human alveolar macrophages (1989), Biochem. J., 257, 493-498.
[Crawford 1988] Crawford, C.; Mason, R.W.; Wikstrom, P.; Shaw, E. The design of peptidyldiazomethane inhibitors to distinguish between the cysteine proteinases calpain II, cathepsin L and cathepsin B (1988), Biochem. J., 253, 751-758.
[Towatari 1988] Towatari, T.; Katunuma, N. Amino acid sequence of rat liver cathepsin L (1988), FEBS Lett., 236, 57-61.
[Maciewicz 1988b] Maciewicz, R.E.; Etherington, D.J. Enzyme immunoassay for cathepsin B and L in synovial fluids from patients with arthritis (1988), Biochem. Soc. Trans., 16, 812-813.
[Nishimura 1988] Nishimura, Y.; Furuno, K.; Kato, K. Biosynthesis and processing of lysosomal cathepsin L in primary cultures of rat hepatocytes (1988), Arch. Biochem. Biophys., 263, 107-116.
[McDonald 1988] McDonald, J.K.; Kadkhodayan, S. Cathepsin L: a latent proteinase in guinea pig sperm (1988), Biochem. Biophys. Res. Commun., 151, 827-835.
[Kirschke 1988] Kirschke, H.; Wikstrom, P.; Shaw, E. Active center differences between cathepsins L and B: the S1 binding region (1988), FEBS Lett., 228, 128-130.
[Troen 1987] Troen, B.R.; Gal, S.; Gottesman, M.M. Sequence and expression of the cDNA for MEP (major excreted protein), a transformation-regulated secreted cathepsin (1987), Biochem. J., 246, 731-735.
[Dufour 1987] Dufour, E.; Obled, A.; Valin, C.; Bechet, D.; Ribadeau-Dumas, B.; Huet, J.C. Purification and amino acid sequence of chicken liver cathepsin L (1987), Biochemistry, 26, 5689-5695.
[Bando 1986] Bando, Y.; Kominami, E.; Katunuma, N. Purification and tissue distribution of rat cathepsin L (1986), J. Biochem., 100, 35-42.
[Mason 1986b] Mason, R.W.; Johnson, D.A.; Barrett, A.J.; Chapman, H.A. Elastinolytic activity of human cathepsin L (1986), Biochem. J., 233, 925-927.
[Maciewicz 1985] Maciewicz, R.A.; Etherington, D.J. Separation of cathepsins B, L, N and S from rabbit spleen (1985), Biochem. Soc. Trans., 13, 1169-1170.
[Recklies 1985] Recklies, A.D.; Mort, J.S. Rat mammary gland in culture secretes a stable high molecular weight form of cathepsin L (1985), Biochem. Biophys. Res. Commun., 131, 402-407.
[Mason 1985] Mason, R.W.; Green, G.D.J.; Barrett, A.J. Human liver cathepsin L (1985), Biochem. J., 226, 233-241.
[Pagano 1984] Pagano, M.; Esnard, F.; Engler, R.; Gauthier, F. Inhibition of human liver cathepsin L by alpha 2 cysteine-proteinase inhibitor and the low-Mr cysteine proteinase inhibitor from human serum (1984), Biochem. J., 220, 147-155.
[Mason 1984] Mason, R.W.; Taylor, M.A.J.; Etherington, D.J. The purification and properties of cathepsin L from rabbit liver (1984), Biochem. J., 217, 209-217.
[Berri 1998] Berri, M.; Rouchon, P.; Zabari, M.; Quali, A. Purification and characterization of a new potential in vivo inhibitor of cathepsin L from bovine skeletal muscle (1998), Comp. Biochem. Physiol. B, 119, 283-288.
[Kooistra 1982] Kooistra, T.; Millard, P.C.; Lloyd, J.B. Role of thiols in degradation of proteins by cathepsins (1982), Biochem. J., 204, 471-477.
[Kirschke 1982] Kirschke, H.; Kembhavi, A.A.; Bohley, P.; Barrett, A.J. Action of rat liver cathepsin L on collagen and other substrates (1982), Biochem. J., 201, 376-372.
[Gal 1988] Gal, S.; Gottesman, M.M. Isolation and sequence of a cDNA for human pro-(cathepsin L) (1988), Biochem. J., 253, 303-306.
[Aranishi 1997] Aranishi, F.; Ogata, H.; Hara, K.; Osatomi, K.; Ishihara, T.M. Purification and characterization of cathepsin L from hepatopancreas of carp Cyprinus carpio (1997), Comp. Biochem. Physiol. B, 118, 531-537.
[Okitani 1980] Okitani, A.; Matsukura, U.; Kato, H.; Fujimaki, M. Purification and some properties of a myofibrillar protein-degrading protease, cathepsin L, from rabbit skeletal muscle (1980), J. Biochem., 87, 1133-1143.
[Kirschke 1977] Kirschke, H.; Langner, J.; Wiederanders, B.; Ansorge, S.; Bohley, P. Cathepsin L. A new proteinase from rat-liver lysosomes (1977), Eur. J. Biochem., 74, 293-301.
[Coetzer 1995] Coetzer, T.H.T.; Dennehy, K.M.; Pike, R.N.; Dennison, C. Baboon (Papio ursinus) cathepsin L: purification, characterization and comparison with human and sheep cathepsin L (1995), Comp. Biochem. Physiol. B, 112, 429-439.
[Katunuma 1985] Katunuma, N.; Kominami, E. Lysosomal sequestration of cytosolic enzymes and lysosomal thiol cathepsins (1985), Adv. Enzyme Regul., 23, 159-168.
[Michel 1995] Michel, A.; Ghoneim, H.; Resto, M.; Klinkert, M.Q.; Kunz, W. Sequence, characterization and localization of a cysteine proteinase cathepsin L in Schistosoma mansoni (1995), Mol. Biochem. Parasitol., 73, 7-18.
[Yamashita 1990] Yamashita, M.; Konagaya, S. Purification and characterization of cathepsin I from the white muscle of chum salmon, Oncorhynchus keta (1990), Comp. Biochem. Physiol. B, 96, 247-252.
[Estrada 1998] Estrada, S.; Nycander, M.; Hill, N.J.; Craven, C.J.; Waltho, J.P.; Bj÷rk, I. The role of Gly-4 of human cystatin A (stefin A) in the binding of target proteinases. Characterization by kinetic and equilibrium methods of the interactions of cystatin A Gly-4 mutants with papain, cathepsin B, and cathepsin L (1998), Biochemistry, 37, 7551-7560.
[Pike 1992] Pike, R.N.; Coetzer, T.H.T.; Dennison, C. Proteolytic active complexes of cathepsin L and a cysteine proteinase inhibitor. Purification and demonstration of their formation in vitro (1992), Arch. Biochem. Biophys., 294, 623-629.
[Dennison 1992] Dennison, C.; Pike, R.; Coetzer, T.; Kirk, K. Characterization of the activity and stability of single-chain cathepsin L and of proteolytically active cathepsin L/cystatin complexes (1992), Biol. Chem. Hoppe-Seyler, 373, 419-425.
[Mason 1982] Mason, R.W.; Taylor, M.A.J.; Etherington, D.J. Purification and characterisation of collagenolytic cathepsins from rabbit liver (1982), FEBS Lett., 146, 33-36.
[Al-Jassabi 2000] Al-Jassabi, S. Purification and characterization of cathepsin L from skeletal muscle of the lizard Agama stellio stellio (2000), Biochemistry (Moscow), 65, 959-962.
[Fujimoto 2002] Fujimoto, K.; Yamamoto, T.; Kitano, T.; Abe, S. Promotion of cathepsin L activity in newt spermatogonial apoptosis induced by prolactin (2002), FEBS Lett., 521, 43-46.
[Fiebiger 2002] Fiebiger, E.; Maehr, R.; Villadangos, J.; Weber, E.; Erickson, A.; Bikoff, E.; Ploegh, H.L.; Lennon-Dumenil, A.M. Invariant chain controls the activity of extracellular cathepsin L (2002), J. Exp. Med., 196, 1263-1269.
[Beers 2003] Beers, C.; Honey, K.; Fink, S.; Forbush, K.; Rudensky, A. Differential regulation of cathepsin S and cathepsin L in interferon gamma-treated macrophages (2003), J. Exp. Med., 197, 169-179.
[Klose 2006] Klose, A.; Zigrino, P.; Dennhoefer, R.; Mauch, C.; Hunzelmann, N. Identification and discrimination of extracellularly active cathepsins B and L in high-invasive melanoma cells (2006), Anal. Biochem., 353, 57-62.
[Johnson 2005] Johnson, G.D.; Jiang, W. Characterization of cathepsin L secreted by Sf21 insect cells (2005), Arch. Biochem. Biophys., 444, 7-14.
[Mallen-St Clair 2006] Mallen-St Clair, J.; Shi, G.P.; Sutherland, R.E.; Chapman, H.A.; Caughey, G.H.; Wolters, P.J. Cathepsins L and S are not required for activation of dipeptidyl peptidase I (cathepsin C) in mice (2006), Biol. Chem., 387, 1143-1146.
[Khalikova 2005] Khalikova, T.A.; Zhanaeva, S.Y.; Korolenko, T.A.; Kaledin, V.I.; Kogan, G. Regulation of activity of cathepsins B, L, and D in murine lymphosarcoma model at a combined treatment with cyclophosphamide and yeast polysaccharide (2005), Cancer Lett., 223, 77-83.
[Zheng 2004] Zheng, X.; Chou, P.M.; Mirkin, B.L.; Rebbaa, A. Senescence-initiated reversal of drug resistance: specific role of cathepsin L (2004), Cancer Res., 64, 1773-1780.
[Bylaite 2006] Bylaite, M.; Moussali, H.; Marciukaitiene, I.; Ruzicka, T.; Walz, M. Expression of cathepsin L and its inhibitor hurpin in inflammatory and neoplastic skin diseases (2006), Exp. Dermatol., 15, 110-118.
[Nepal 2006] Nepal, R.M.; Mampe, S.; Shaffer, B.; Erickson, A.H.; Bryant, P. Cathepsin L maturation and activity is impaired in macrophages harboring M. avium and M. tuberculosis (2006), Int. Immunol., 18, 931-939.
[Goulet 2006] Goulet, B.; Truscott, M.; Nepveu, A. A novel proteolytically processed CDP/Cux isoform of 90 kDa is generated by cathepsin L (2006), Biol. Chem., 387, 1285-1293.
[Caserman 2006] Caserman, S.; Kenig, S.; Sloane, B.F.; Lah, T.T. Cathepsin L splice variants in human breast cell lines (2006), Biol. Chem., 387, 629-634.
[Ohshita 2006] Ohshita, T.; Hiroi, Y. Cathepsin L plays an important role in the lysosomal degradation of L-lactate dehydrogenase (2006), Biosci. Biotechnol. Biochem., 70, 2254-2261.
[Liu 2006b] Liu, H.; Yin, L.; Zhang, N.; Li, S.; Ma, C. Purification and characterization of cathepsin L from the muscle of silver carp (Hypophthalmichthys molitrix) (2006), J. Agric. Food Chem., 54, 9584-9591.
[Funkelstein 2008] Funkelstein, L.; Toneff, T.; Hwang, S.R.; Reinheckel, T.; Peters, C.; Hook, V. Cathepsin L participates in the production of neuropeptide Y in secretory vesicles, demonstrated by protease gene knockout and expression (2008), J. Neurochem., 106, 384-391.
[Bulynko 2006] Bulynko, Y.A.; Hsing, L.C.; Mason, R.W.; Tremethick, D.J.; Grigoryev, S.A. Cathepsin L stabilizes the histone modification landscape on the Y chromosome and pericentromeric heterochromatin (2006), Mol. Cell. Biol., 26, 4172-4184.
[Yang 2007] Yang, M.; Zhang, Y.; Pan, J.; Sun, J.; Liu, J.; Libby, P.; Sukhova, G.K.; Doria, A.; Katunuma, N.; Peroni, O.D.; Guerre-Millo, M.; Kahn, B.B.; Clement, K.; Shi, G.P. Cathepsin L activity controls adipogenesis and glucose tolerance (2007), Nat. Cell Biol., 9, 970-977.
[Pager 2006] Pager, C.T.; Craft, W.W.; Patch, J.; Dutch, R.E. A mature and fusogenic form of the Nipah virus fusion protein requires proteolytic processing by cathepsin L (2006), Virology, 346, 251-257.
[Jean 2008] Jean, D.; Rousselet, N.; Frade, R. Cathepsin L expression is up-regulated by hypoxia in human melanoma cells: role of its 5-untranslated region (2008), Biochem. J., 413, 125-134.
[Serbielle 2009] Serbielle, C.; Moreau, S.; Veillard, F.; Voldoire, E.; Bezier, A.; Mannucci, M.A.; Volkoff, A.N.; Drezen, J.M.; Lalmanach, G.; Huguet, E. Identification of parasite-responsive cysteine proteases in Manduca sexta (2009), Biol. Chem., 390, 493-502.
[Takahashi 2009] Takahashi, K.; Ueno, T.; Tanida, I.; Minematsu-Ikeguchi, N.; Murata, M.; Kominami, E. Characterization of CAA0225, a novel inhibitor specific for cathepsin L, as a probe for autophagic proteolysis (2009), Biol. Pharm. Bull., 32, 475-479.
[Lefebvre 2008] Lefebvre, C.; Vandenbulcke, F.; Bocquet, B.; Tasiemski, A.; Desmons, A.; Verstraete, M.; Salzet, M.; Cocquerelle, C. Cathepsin L and cystatin B gene expression discriminates immune coelomic cells in the leech Theromyzon tessulatum (2008), Dev. Comp. Immunol., 32, 795-807.
[Hook 2009] Hook, V.; Funkelstein, L.; Toneff, T.; Mosier, C.; Hwang, S.R. Human pituitary contains dual cathepsin L and prohormone convertase processing pathway components involved in converting POMC into the peptide hormones ACTH, alpha-MSH, and beta-endorphin (2009), Endocrine, 35, 429-437.
[Yeh 2009] Yeh, H.Y.; Klesius, P.H. Channel catfish, Ictalurus punctatus, cysteine proteinases: cloning, characterisation and expression of cathepsin H and L (2009), Fish Shellfish Immunol., 26, 332-338.
[Abboud-Jarrous 2008] Abboud-Jarrous, G.; Atzmon, R.; Peretz, T.; Palermo, C.; Gadea, B.B.; Joyce, J.A.; Vlodavsky, I. Cathepsin L is responsible for processing and activation of proheparanase through multiple cleavages of a linker segment (2008), J. Biol. Chem., 283, 18167-18176.
[Beavers 2008] Beavers, M.P.; Myers, M.C.; Shah, P.P.; Purvis, J.E.; Diamond, S.L.; Cooperman, B.S.; Huryn, D.M.; Smith, A.B. Molecular docking of cathepsin L inhibitors in the binding site of papain (2008), J. Chem. Inf. Model., 48, 1464-1472.
[Benbrahim-Tallaa 2008] Benbrahim-Tallaa, L.; Siddeek, B.; Bozec, A.; Tronchon, V.; Florin, A.; Friry, C.; Tabone, E.; Mauduit, C.; Benahmed, M. Alterations of Sertoli cell activity in the long-term testicular germ cell death process induced by fetal androgen disruption (2008), J. Endocrinol., 196, 21-31.
[Ito 2009] Ito, H.; Watanabe, M.; Kim, Y.T.; Takahashi, K. Inhibition of rat liver cathepsins B and L by the peptide aldehyde benzyloxycarbonyl-leucyl-leucyl-leucinal and its analogues (2009), J. Enzyme Inhib. Med. Chem., 24, 279-286.
[Klein 2009] Klein, D.M.; Felsenstein, K.M.; Brenneman, D.E. Cathepsins B and L differentially regulate amyloid precursor protein processing (2009), J. Pharmacol. Exp. Ther., 328, 813-821.
[Huang 2009] Huang, R.; Que, X.; Hirata, K.; Brinen, L.S.; Lee, J.H.; Hansell, E.; Engel, J.; Sajid, M.; Reed, S. The cathepsin L of Toxoplasma gondii (TgCPL) and its endogenous macromolecular inhibitor, toxostatin (2009), Mol. Biochem. Parasitol., 164, 86-94.
[Zhu 2008b] Zhu, S.; Wei, L.; Yamasaki, K.; Gallo, R.L. Activation of cathepsin L by the cathelin-like domain of protegrin-3 (2008), Mol. Immunol., 45, 2531-2536.
[Hill 2009] Hill, J.J.; Moreno, M.J.; Lam, J.C.; Haqqani, A.S.; Kelly, J.F. Identification of secreted proteins regulated by cAMP in glioblastoma cells using glycopeptide capture and label-free quantification (2009), Proteomics, 9, 535-549.
[Diederich 2008] Diederich, S.; Thiel, L.; Maisner, A. Role of endocytosis and cathepsin-mediated activation in Nipah virus entry (2008), Virology, 375, 391-400.
[Sevenich 2010] Sevenich, L.; Hagemann, S.; Stoeckle, C.; Tolosa, E.; Peters, C.; Reinheckel, T. Expression of human cathepsin L or human cathepsin V in mouse thymus mediates positive selection of T helper cells in cathepsin L knock-out mice (2010), Biochimie, 92, 1674-1680.
[Song 2010] Song, G.; Bailey, D.W.; Dunlap, K.A.; Burghardt, R.C.; Spencer, T.E.; Bazer, F.W.; Johnson, G.A. Cathepsin B, cathepsin L, and cystatin C in the porcine uterus and placenta: potential roles in endometrial/placental remodeling and in fluid-phase transport of proteins secreted by uterine epithelia across placental areolae (2010), Biol. Reprod., 82, 854-864.
[Huryn 2009] Huryn, D.M.; Smith, A.B. The identification, characterization and optimization of small molecule probes of cysteine proteases: experiences of the Penn center for molecular discovery with cathepsin B and cathepsin L (2009), Curr. Top. Med. Chem., 9, 1206-1216.
[Fontanesi 2010] Fontanesi, L.; Speroni, C.; Buttazzoni, L.; Scotti, E.; Costa, L.N.; Davoli, R.; Russo, V. Association between cathepsin L (CTSL) and cathepsin S (CTSS) polymorphisms and meat production and carcass traits in Italian Large White pigs (2010), Meat Sci., 85, 331-338.
[Zheng 2009] Zheng, X.; Chu, F.; Chou, P.; Gallati, C.; Dier, U.; Mirkin, B.; Mousa, S.; Rebbaa, A. Cathepsin L inhibition suppresses drug resistance in vitro and in vivo: A putative mechanism (2009), Am. J. Physiol. Cell Physiol., 296, C65-C74.
[Yamazaki 2010] Yamazaki, Y.; Kamei, Y.; Sugita, S.; Akaike, F.; Kanai, S.; Miura, S.; Hirata, Y.; Troen, B.R.; Kitamura, T.; Nishino, I.; Suganami, T.; Ezaki, O.; Ogawa, Y. The cathepsin L gene is a direct target of FOXO1 in skeletal muscle (2010), Biochem. J., 427, 171-178.
[Fortenberry 2010] Fortenberry, Y.M.; Brandal, S.; Bialas, R.C.; Church, F.C. Protein C inhibitor regulates both cathepsin L activity and cell-mediated tumor cell migration (2010), Biochim. Biophys. Acta, 1800, 580-590.
[Leto 2010] Leto, G.; Sepporta, M.V.; Crescimanno, M.; Flandina, C.; Tumminello, F.M. Cathepsin L in metastatic bone disease: therapeutic implications (2010), Biol. Chem., 391, 655-664.
[Visone 2009] Visone, T.; Charron, M.; Wright, W.W. Activation and repression domains within the promoter of the rat cathepsin L gene orchestrate sertoli cell-specific and stage-specific gene transcription in transgenic mice (2009), Biol. Reprod., 81, 571-579.
[Kishore Kumar 2010] Kishore Kumar, G.D.; Chavarria, G.E.; Charlton-Sevcik, A.K.; Arispe, W.M.; Macdonough, M.T.; Strecker, T.E.; Chen, S.E.; Siim, B.G.; Chaplin, D.J.; Trawick, M.L.; Pinney, K.G. Design, synthesis, and biological evaluation of potent thiosemicarbazone based cathepsin L inhibitors (2010), Bioorg. Med. Chem. Lett., 20, 1415-1419.
[Fei 2009] Fei, X.F.; Qin, Z.H.; Xiang, B.; Li, L.Y.; Han, F.; Fukunaga, K.; Liang, Z.Q. Olomoucine inhibits cathepsin L nuclear translocation, activates autophagy and attenuates toxicity of 6-hydroxydopamine (2009), Brain Res., 1264, 85-97.
[Almaguel 2010] Almaguel, F.G.; Liu, J.W.; Pacheco, F.J.; De Leon, D.; Casiano, C.A.; De Leon, M. Lipotoxicity-mediated cell dysfunction and death involve lysosomal membrane permeabilization and cathepsin L activity (2010), Brain Res., 1318, 133-143.
[Martinez 2010] Martinez, O.; Johnson, J.; Manicassamy, B.; Rong, L.; Olinger, G.G.; Hensley, L.E.; Basler, C.F. Zaire Ebola virus entry into human dendritic cells is insensitive to cathepsin L inhibition (2010), Cell. Microbiol., 12, 148-157.
[Biswas 2009] Biswas, N.; Rodriguez-Flores, J.L.; Courel, M.; Gayen, J.R.; Vaingankar, S.M.; Mahata, M.; Torpey, J.W.; Taupenot, L.; OConnor, D.T.; Mahata, S.K. Cathepsin L colocalizes with chromogranin a in chromaffin vesicles to generate active peptides (2009), Endocrinology, 150, 3547-3557.
[Klose 2010] Klose, A.; Wilbrand-Hennes, A.; Brinckmann, J.; Hunzelmann, N. Alternate trafficking of cathepsin L in dermal fibroblasts induced by UVA radiation (2010), Exp. Dermatol., 19, e117-e123.
[Xu 2009] Xu, X.; Yuan, G.; Liu, W.; Zhang, Y.; Chen, W. Expression of cathepsin L in nasopharyngeal carcinoma and its clinical significance (2009), Exp. Oncol., 31, 102-105.
[Wartmann 2010] Wartmann, T.; Mayerle, J.; Kaehne, T.; Sahin-Toth, M.; Ruthenbuerger, M.; Matthias, R.; Kruse, A.; Reinheckel, T.; Peters, C.; Weiss, F.U.; Sendler, M.; Lippert, H.; Schulz, H.U.; Aghdassi, A.; Dummer, A.; Teller, S.; Halangk, W.; Lerch, M.M. Cathepsin L inactivates human trypsinogen, whereas cathepsin L-deletion reduces the severity of pancreatitis in mice (2010), Gastroenterology, 138, 726-737.
[Konjar 2010] Konjar, S.; Sutton, V.R.; Hoves, S.; Repnik, U.; Yagita, H.; Reinheckel, T.; Peters, C.; Turk, V.; Turk, B.; Trapani, J.A.; Kopitar-Jerala, N. Human and mouse perforin are processed in part through cleavage by the lysosomal cysteine proteinase cathepsin L (2010), Immunology, 131, 257-267.
[Ceru 2010] Ceru, S.; Konjar, S.; Maher, K.; Repnik, U.; Krizaj, I.; Bencina, M.; Renko, M.; Nepveu, A.; Zerovnik, E.; Turk, B.; Kopitar-Jerala, N. Stefin B interacts with histones and cathepsin L in the nucleus (2010), J. Biol. Chem., 285, 10078-10086.
[Higgins 2010] Higgins, W.J.; Fox, D.M.; Kowalski, P.S.; Nielsen, J.E.; Worrall, D.M. Heparin enhances serpin inhibition of the cysteine protease cathepsin L (2010), J. Biol. Chem., 285, 3722-3729.
[Lankelma 2010] Lankelma, J.M.; Voorend, D.M.; Barwari, T.; Koetsveld, J.; Van der Spek, A.H.; De Porto, A.P.; Van Rooijen, G.; Van Noorden, C.J. Cathepsin L, target in cancer treatment? (2010), Life Sci., 86, 225-233.
[Parussini 2010] Parussini, F.; Coppens, I.; Shah, P.P.; Diamond, S.L.; Carruthers, V.B. Cathepsin L occupies a vacuolar compartment and is a protein maturase within the endo/exocytic system of Toxoplasma gondii (2010), Mol. Microbiol., 76, 1340-1357.
[Shah 2010] Shah, P.P.; Wang, T.; Kaletsky, R.L.; Myers, M.; Puvis, J.E.; Jing, H.; Huryn, D.M.; Greenbaum, D.C.; Smith, A.B.; Bates, P.; Diamond, S.L. A small molecule oxocarbazate inhibitor of human cathepsin L blocks SARS and Ebola pseudotype virus infection into HEK 293T cells (2010), Mol. Pharmacol., 78, 319-324.
[Yamaguchi 2009] Yamaguchi, M.; Tahara, Y.; Makino, T.; Shimizu, T.; Date, A. Comparison of cathepsin L activity in cheek and forearm stratum corneum in young female adults (2009), Skin Res. Technol., 15, 370-375.
[Yoshii 2009] Yoshii, H.; Kamiyama, H.; Minematsu, K.; Goto, K.; Mizota, T.; Oishi, K.; Katunuma, N.; Yamamoto, N.; Kubo, Y. Cathepsin L is required for ecotropic murine leukemia virus infection in NIH3T3 cells (2009), Virology, 394, 227-234.
[Diederich 2009] Diederich, S.; Dietzel, E.; Maisner, A. Nipah virus fusion protein: influence of cleavage site mutations on the cleavability by cathepsin L, trypsin and furin (2009), Virus Res., 145, 300-306.
[Savalas 2011] Savalas, L.R.; Gasnier, B.; Damme, M.; Luebke, T.; Wrocklage, C.; Debacker, C.; Jezegou, A.; Reinheckel, T.; Hasilik, A.; Saftig, P.; Schroeder, B. Disrupted in renal carcinoma 2 (DIRC2), a novel transporter of the lysosomal membrane, is proteolytically processed by cathepsin L (2011), Biochem. J., 439, 113-128.
[Li 2010] Li, W.W.; Jin, X.K.; He, L.; Jiang, H.; Gong, Y.N.; Xie, Y.N.; Wang, Q. Molecular cloning, characterization, expression and activity analysis of cathepsin L in Chinese mitten crab, Eriocheir sinensis (2010), Fish Shellfish Immunol., 29, 1010-1018.
[Janoir 2007] Janoir, C.; Pechine, S.; Grosdidier, C.; Collignon, A. Cwp84, a surface-associated protein of Clostridium difficile, is a cysteine protease with degrading activity on extracellular matrix proteins (2007), J. Bacteriol., 189, 7174-7180.
[ChapetonMontes 2011] ChapetonMontes, D.; Candela, T.; Collignon, A.; Janoir, C. Localization of the Clostridium difficile cysteine protease Cwp84 and insights into its maturation process (2011), J. Bacteriol., 193, 5314-5321.
[Sansri 2013] Sansri, V.; Changklungmoa, N.; Chaichanasak, P.; Sobhon, P.; Meemon, K. Molecular cloning, characterization and functional analysis of a novel juvenile-specific cathepsin L of Fasciola gigantica (2013), Acta Trop., 128, 76-84.
[Lee 2012] Lee, A.R.; Bak, H.J.; Kim, N.Y.; Kim, M.S.; Go, H.J.; Han, J.W.; Ahn, S.J.; Park, N.G.; Chung, J.K.; Lee, H.H. Cloning, heterologous expression, and enzymatic characterization of cathepsin L from starfish (Asterina pectinifera) (2012), Biosci. Biotechnol. Biochem., 76, 2342-2346.
[Pietra 2014] Pietra, D.; Borghini, A.; Ricci, C.; Bianucci, A.M. Enzyme kinetics studies on 29-kDa human liver cathepsin L (2014), Chem. Biol. Drug Des., 84, 648-658.
[Hu 2014] Hu, X.; Hu, X.; Hu, B.; Wen, C.; Xie, Y.; Wu, D.; Tao, Z.; Li, A.; Gao, Q. Molecular cloning and characterization of cathepsin L from freshwater mussel, Cristaria plicata (2014), Fish Shellfish Immunol., 40, 446-454.
[Zhong 2012] Zhong, C.; Cai, Q.; Liu, G.; Sun, L.; Hara, K.; Su, W.; Cao, M. Purification and characterisation of cathepsin L from the skeletal muscle of blue scad (Decapterus maruadsi) and comparison of its role with myofibril-bound serine proteinase in the degradation of myofibrillar proteins (2012), Food Chem., 133, 1560-1568.
[Waniek 2012] Waniek, P.; Pacheco Costa, J.; Jansen, A.; Costa, J.; Araujo, C. Cathepsin L of Triatoma brasiliensis (Reduviidae, Triatominae): Sequence characterization, expression pattern and zymography (2012), J. Insect Physiol., 58, 178-187.
[Li 2012] Li, Y.; Huang, Y.; Hu, X.; Liu, X.; Ma, C.; Zhao, J.; Wu, Z.; Xu, J.; Yu, X. 41.5-kDa Cathepsin L protease from Clonorchis sinensis: expression, characterization, and serological reactivity of one excretory-secretory antigen (2012), Parasitol. Res., 111, 673-680.
[Wang 2013] Wang, Y.R.; Qin, S.; Han, R.; Wu, J.C.; Liang, Z.Q.; Qin, Z.H.; Wang, Y. Cathepsin L plays a role in quinolinic acid-induced NF-?b activation and excitotoxicity in rat striatal neurons (2013), PLoS ONE, 8, e75702.
[Tamhane 2016] Tamhane, T.; Lllukkumbura, R.; Lu, S.; Maelandsmo, G.M.; Haugen, M.H.; Brix, K. Nuclear cathepsin L activity is required for cell cycle progression of colorectal carcinoma cells (2016), Biochimie, 122, 208-218 .
[Dana 2019] Dana, D.; Garcia, J.; Bhuiyan, A.I.; Rathod, P.; Joo, L.; Novoa, D.A.; Paroly, S.; Fath, K.R.; Chang, E.J.; Pathak, S.K. Cell penetrable, clickable and tagless activity-based probe of human cathepsin L (2019), Bioorg. Chem., 85, 505-514 .
[Parker 2015] Parker, E.N.; Song, J.; Kishore Kumar, G.D.; Odutola, S.O.; Chavarria, G.E.; Charlton-Sevcik, A.K.; Strecker, T.E.; Barnes, A.L.; Sudhan, D.R.; Wittenborn, T.R.; Siemann, D.W.; Horsman, M.R.; Chaplin, D.J.; Trawick, M.L.; Pinney, K.G. Synthesis and biochemical evaluation of benzoylbenzophenone thiosemicarbazone analogues as potent and selective inhibitors of cathepsin L (2015), Bioorg. Med. Chem., 23, 6974-6992 .
[Luo 2019] Luo, H.; Tie, L.; Cao, M.; Hunter, A.K.; Pabst, T.M.; Du, J.; Field, R.; Li, Y.; Wang, W.K. Cathepsin L causes proteolytic cleavage of chinese-hamster-ovary cell expressed proteins during processing and storage identification, characterization, and mitigation (2019), Biotechnol. Prog., 35, e2732 .
[Shen 2015] Shen, J.D.; Cai, Q.F.; Yan, L.J.; Du, C.H.; Liu, G.M.; Su, W.J.; Ke, C.; Cao, M.J. Cathepsin L is an immune-related protein in Pacific abalone (Haliotis discus hannai) - purification and characterization (2015), Fish Shellfish Immunol., 47, 986-995 .
[Yang 2017] Yang, C.; Lin, X.W.; Xu, W.H. Cathepsin L participates in the remodeling of the midgut through dissociation of midgut cells and activation of apoptosis via caspase-1 (2017), Insect Biochem. Mol. Biol., 82, 21-30 .
[Ma 2019] Ma, C.; Liang, K.; Tang, L.; He, S.; Liu, X.; He, M.; Li, Y. Identification and characteristics of a cathepsin L-like cysteine protease from Clonorchis sinensis (2019), Parasitol. Res., 118, 829-835 .
[BRENDA reference 755110] BRENDA reference 755110 
[Leon-Janampa 2019] Leon-Janampa, N.; Liendo, R.; Gilman, R.H.; Padilla, C.; Garcia, H.H.; Gonzales, A.; Sheen, P.; Pajuelo, M.J.; Zimic, M.; Zimic, M. Characterization of a novel cathepsin L-like protease from Taenia solium metacestodes for the immunodiagnosis of porcine cysticercosis (2019), Vet. Parasitol., 267, 9-16 .